Hook2: innate immunity interactions
Curated in InnateDB. Organism: Mus musculus.

- Stat4 interacts with Hook2 (transcriptional regulation; Hook2 dna). chromatin immunoprecipitation array, CD4-positive helper T cell, PMID 19710469